Treg prevalence in intestinal-type GC
Immunophenotype of Gastric Tumors Unveils a Pleiotropic Role of Regulatory T Cells in Tumor Development. Sara Rocha, et al. Cancers (Basel). 2021 Feb;13(3):421. PMC7865950, F7

Schematic model of Treg prevalence in intestinal-type GC. Early-stage intestinal GC, that do not present vascular and perineural invasion, display higher density of Tregs. In vitro results indicate that Tregs might induce IL2Rα expression at the membrane of tumor cells, which might associate with activation of MAPK signaling pathway, increased proliferation, and spheroid growth. Further studies are required to understand the mechanism behind IL2Rα expression in tumor cells and its implications in future IO therapies.

Text mining of the figure suggests these Homo sapiens genes: IL2RA, IL2, MAPK3, MAPK1
